A compound

Properties
- Formula: C16H29OSR

Reactions
- (3R)-3-Hydroxypalmitoyl-[acyl-carrier protein] <=> this compound + H2O (R04544, EC 2.3.1.85, 2.3.1.86)
- Hexadecanoyl-[acp] + NAD+ <=> this compound + NADH + H+ (R04969, EC 1.3.1.9, 2.3.1.-)
- Hexadecanoyl-[acp] + NADP+ <=> this compound + NADPH + H+ (R04970, EC 1.3.1.10, 1.3.1.104)

Pathways
- Fatty acid biosynthesis (map00061)
- Metabolic pathways (map01100)
- Fatty acid metabolism (map01212)

Modules
- Fatty acid biosynthesis, elongation (M00083)

Classification
- Lipids > FA  Fatty acyls > FA07 Fatty esters > FA0706 Fatty acyl ACPs

Name of this compound: trans-Hexadec-2-enoyl-[acp]
KEGG compound C05763
Also called: trans-Hexadec-2-enoyl-[acyl-carrier protein]; (2E)-Hexadecenoyl-[acp]

Comment
- Generic compound in reaction hierarchy

Cross-references
- PubChem: 8058
- LIPIDMAPS: LMFA07060020
